Organism: Homo sapiens
Source: DisGeNet, disease

Members (12):
1. ABCB1, COMT, DDC, DGCR8, DTNBP1, IFNA2, LMX1B, MAOA, NOS1, POMC, TRPC6, XK

Category: Behavior Disorders